Cfap20 (MGI:MGI:107428)
Organism: Mus musculus
Type: Gene Ontology causal activity model

Other statements:
- Cfap20 (located in cilium) [PMID 22326026]